Pathway figure: The hexosamine biosynthetic pathway and O-GlcNAcylation are shown
Paper: O-GlcNAcylation, an Epigenetic Mark. Focus on the Histone Code, TET Family Proteins, and Polycomb Group Proteins. Vanessa Dehennaut, et al. Front Endocrinol (Lausanne). 2014;5:155. PMC4176146, F1
Text mining of the figure suggests these Homo sapiens genes: OGT, COCH, OGA

Caption: The hexosamine biosynthetic pathway and O-GlcNAcylation are shown. The hexosamine biosynthetic pathway (HBP) whose key limiting enzyme is GFAT (glutamine:fructose-6-phosphate amido transferase) uses 2–3% of the extracellular glucose to produce UDP-GlcNAc (uridine-di-phospho-N-acetyl-glucosamine), the substrate that provides the GlcNAc residue for the O-GlcNAcylation processes. This dynamic and reversible post-translational modification of nuclear and cytosolic proteins controls the target proteins fate according to glucose and nutrients availability: it is therefore considered as a nutritional sensor. A single residue of GlcNAc is transferred to a serine or a threonine residue of the protein by the unique O-GlcNAc Transferase (OGT) and O-GlcNAcase (OGA) hydrolyzes the residue. G6P, glucose-6-phosphate; F6P, fructose-6-phosphate; GlcNH26P, glucosamine-6-phosphate; GlcNAc6P: N-acetyl-glucosamine-6-phosphate; GlcNAc1P: N-acetyl-glucosamine-1-phosphate.
